Reaction: 2 H(+) + NADPH + tetratriacontanoate = NADP(+) + tetratriacontanal + H2O
Mass and charge balanced.
Compounds:
- H(+) (MNXM1; mnx:PROTON), H, charge 1, SMILES [H+]
- NADPH (MNXM738702; chebi:57783), C21H26N7O17P3, charge -4, SMILES NC(=O)C1=CN([C@@H]2O[C@H](COP(=O)([O-])OP(=O)([O-])OC[C@H]3O[C@@H](N4C=NC5=C4N=CN=C5N)[C@H](OP(=O)([O-])[O-])[C@@H]3O)[C@@H](O)[C@H]2O)C=CC1
- tetratriacontanoate (MNXM84049; chebi:76027), C34H67O2, charge -1, SMILES CCCCCCCCCCCCCCCCCCCCCCCCCCCCCCCCCC(=O)[O-]
- NADP(+) (MNXM5; chebi:58349), C21H25N7O17P3, charge -3, SMILES NC(=O)C1=CC=C[N+]([C@@H]2O[C@H](COP(=O)([O-])OP(=O)([O-])OC[C@H]3O[C@@H](N4C=NC5=C4N=CN=C5N)[C@H](OP(=O)([O-])[O-])[C@@H]3O)[C@@H](O)[C@H]2O)=C1
- tetratriacontanal (MNXM84048; metacycM:CPD-7887), C34H68O, charge 0, SMILES CCCCCCCCCCCCCCCCCCCCCCCCCCCCCCCCCC=O
- H2O (WATER; mnx:WATER), H2O, charge 0, SMILES [H]O[H]

The same reaction in each source database:
- ModelSEED: H2O + NADP + tetratriacontanal = NADPH + 2 H+ + geddate

Names: aldehyde dehydrogenase [NAD(P)+]; ALDEHYDE-DEHYDROGENASE-NADORNOP+-RXN.c.metaexp.CPD-7887_CPD-8461_NADP_NADPH; ALDH; aldehyde:NAD(P)+ oxidoreductase; aldehyde dehydrogenase [NAD(P)(+)]
EC numbers: 1.2.1.5 (aldehyde dehydrogenase [NAD(P)(+)])
Source identifiers: ModelSEED rxn36560
MetaNetX MNXR181871
